Pathway figure: NFKB signal transduction pathway
Paper: Differential expression of NF-κB heterodimer RelA/p50 in human urothelial carcinoma. Sankari Durairajan, et al. PeerJ. 2018;6:e5563. PMC6139250, Figure 1
Candidate Homo sapiens genes, from OCR of the figure and alias matching: CD40, BCR, IL1A, RELB, RELA, MMP2, ICAM1, VCAM1, MT-CO2, MMP9, CCND1, CDK2, MYC, CXCL1, XIAP, TRAF2, TRAF1

Caption: Signaling cascade comprises the canonical (classical) and non-canonical (alternate) pathways involving NF-κB family proteins and their target proteins.
